cinnamate and 3-hydroxycinnamate degradation to 2-hydroxypentadienoate

Source: MetaCyc pathway diagram

Identifier: PWY-6690

Processes:
1. NADH + O2 + trans-cinnamate + H+ => (2E)-3-(5,6-dihydroxycyclohexa-1,3-dien-1-yl)prop-2-enoate + NAD+
   catalysed by: putative 3-phenylpropionate/cinnamate dioxygenase (HcaE, HcaF, HcaD, HcaC)
2. (2E)-3-(5,6-dihydroxycyclohexa-1,3-dien-1-yl)prop-2-enoate + NAD+ => H+ + 2,3-dihydroxy-trans-cinnamate + NADH
   catalysed by: HcaB
3. O2 + NADH + 3-hydroxy-trans-cinnamate + H+ => NAD+ + H2O + 2,3-dihydroxy-trans-cinnamate
   catalysed by: MhpA
4. 2,3-dihydroxy-trans-cinnamate + O2 => (2Z,4E,7E)-2-hydroxy-6-oxonona-2,4,7-triene-1,9-dioate + H+
   catalysed by: MhpB
5. (2Z,4E,7E)-2-hydroxy-6-oxonona-2,4,7-triene-1,9-dioate + H2O => fumarate + (2Z)-2-hydroxypenta-2,4-dienoate + H+
   catalysed by: MhpC
